Beta-N-oxalyl-lA,Beta-diaminopropionic acid (Beta-ODAP) biosynthetic pathway in grass pea
β-N-Oxalyl-l-α,β-diaminopropionic Acid (β-ODAP) Content in Lathyrus sativus: The Integration of Nitrogen and Sulfur Metabolism through β-Cyanoalanine Synthase. Quanle Xu, et al. Int J Mol Sci. 2017 Mar;18(3):526. PMC5372542, F2

β-N-oxalyl-l-α,β-diaminopropionic acid (β-ODAP) biosynthetic pathway in grass pea. Reactants and products of the pathway are shown in normal font and enzymes associated with the pathway are italicized.
